Reaction catalysed:
- L-lysyl-[protein] + acetyl-CoA = N(6)-acetyl-L-lysyl-[protein] + CoA + H(+)
Rhea reactions: L-lysyl-[histone] + acetyl-CoA = N(6)-acetyl-L-lysyl-[histone] + CoA + H(+) (RHEA:21992); L-lysyl-[protein] + acetyl-CoA = N(6)-acetyl-L-lysyl-[protein] + CoA + H(+) (RHEA:45948)
Cofactors recorded on its proteins: Mg(2+) (3), [4Fe-4S] cluster (1)
Pathways recorded on its proteins:
- tRNA modification; 5-methoxycarbonylmethyl-2-thiouridine-tRNA biosynthesis (1)
- Protein degradation; proteasomal ubiquitin-dependent pathway (1)

Swiss-Prot proteins (164 in 45 organisms):
- Arabidopsis thaliana (Mouse-ear cress): HAG1 (Q9AR19), SNAT2 (Q9C666), NSI (Q7X9V3), GNAT3 (Q940H2), GNAT4 (Q9ZV08), GNAT5 (Q9LR91), GNAT6 (Q8GUT5), GNAT7 (Q94AC8), GNAT8 (Q9ZV06), GNAT9 (Q8S8E7), GNAT10 (Q9C7G6), HAC12 (Q9FWQ5), HAC1 (Q9C5X9), HAC2 (Q9FYH1), HAC4 (Q9LG11), HAC5 (Q9LE42), HAG2 (Q9FJT8), MBD9 (Q9SGH2), MCC1 (Q9M8T9), HAM1 (Q9FLF7), HAM2 (Q9LXD7)
- Aspergillus flavus: rtt109 (A0A364LXP7)
- Aspergillus flavus (strain ATCC 200026 / FGSC A1120 / IAM 13836 / NRRL 3357 / JCM 12722 / SRRC 167): gcnE (A0A7U2QYM2)
- Aspergillus fumigatus (strain ATCC MYA-4609 / CBS 101355 / FGSC A1100 / Af293) (Neosartorya fumigata): esa1 (Q4WHG1), hat1 (Q4X0W8)
- Aspergillus nidulans (strain FGSC A4 / ATCC 38163 / CBS 112.46 / NRRL 194 / M139) (Emericella nidulans): esa1 (C8VBH4), hat1 (Q5AZR6)
- Aspergillus oryzae (strain ATCC 42149 / RIB 40) (Yellow koji mold): esa1 (Q2UMQ5), hat1 (Q2UEX1)
- Bacillus subtilis (strain 168): huaK (O34536)
- Bos taurus (Bovine): NAA60 (Q17QK9), GTF2B (Q2KIN8)
- Caenorhabditis elegans: cbp-1 (P34545), lsy-12 (K8ERR8), mys-1 (Q9TYU5)
- Candida albicans (strain SC5314 / ATCC MYA-2876) (Yeast): ESA1 (Q5A7Q2), HAT1 (Q59VF4), RTT109 (Q5AAJ8)
- Candida glabrata (strain ATCC 2001 / BCRC 20586 / JCM 3761 / NBRC 0622 / NRRL Y-65 / CBS 138) (Yeast) (Nakaseomyces glabratus): ESA1 (Q6FPH9), GCN5 (Q6FTW5), HAT1 (Q6FKS5)
- Candidozyma auris (Yeast) (Candida auris): GCN5 (A0AAW0VBZ2)
- Cryptococcus deneoformans (strain B-3501A) (Cryptococcus neoformans var. neoformans serotype D): ESA1 (P0CP03), HAT1 (P0CO07)
- Cryptococcus deneoformans (strain JEC21 / ATCC MYA-565) (Cryptococcus neoformans var. neoformans serotype D): ESA1 (P0CP02), HAT1 (P0CO06)
- Danio rerio (Zebrafish) (Brachydanio rerio): kat2a (A0A0R4IXF6), kat2b (Q1LUC3), naa60 (A3KPA3)
- Debaryomyces hansenii (strain ATCC 36239 / CBS 767 / BCRC 21394 / JCM 1990 / NBRC 0083 / IGC 2968) (Yeast) (Torulaspora hansenii): ESA1 (Q6BU95), GCN5 (Q6BGW1), HAT1 (Q6BSQ1)
- Dictyostelium discoideum (Social amoeba): DDB_G0274269 (Q86J12), DDB_G0275159 (Q869X7)
- Drosophila melanogaster (Fruit fly): Elp3 (Q9VQZ6), mof (O02193), Naa60 (Q95SX8), Tip60 (Q960X4)
- Eremothecium gossypii (strain ATCC 10895 / CBS 109.51 / FGSC 9923 / NRRL Y-1056) (Yeast) (Ashbya gossypii): ESA1 (Q75BY2), GCN5 (Q756G9), HAT1 (Q750F5)
- Gibberella zeae (strain ATCC MYA-4620 / CBS 123657 / FGSC 9075 / NRRL 31084 / PH-1) (Wheat head blight fungus) (Fusarium graminearum): ESA1 (Q4IEV4), HAT1 (Q4I6A4)
- Glycine max (Soybean) (Glycine hispida): TAP1 (K7MTW9)
- Homo sapiens (Human): CREBBP (Q92793), CDY1 (Q9Y6F8), CDY2A (Q9Y6F7), CLOCK (O15516), EP300 (Q09472), MCM3AP (O60318), HAT1 (O14929), KAT2A (Q92830), KAT2B (Q92831), KAT5 (Q92993), KAT6A (Q92794), KAT6B (Q8WYB5), KAT7 (O95251), KAT8 (Q9H7Z6), NAA60 (Q9H7X0), NCOA1 (Q15788), NCOA3 (Q9Y6Q9), TAF1 (P21675), GTF2B (Q00403), GTF3C4 (Q9UKN8)
- Kluyveromyces lactis (strain ATCC 8585 / CBS 2359 / DSM 70799 / NBRC 1267 / NRRL Y-1140 / WM37) (Yeast) (Candida sphaerica): ESA1 (Q6CKE9), GCN5 (Q6CXW4), HAT1 (Q6CN95)
- Macaca fascicularis (Crab-eating macaque) (Cynomolgus monkey): KAT6B (Q8WML3), GTF2B (Q4R3J5)
- Mesocricetus auratus (Golden hamster): TAF1 (Q60544)
- Mus musculus (Mouse): Crebbp (P45481), Cdyl (Q9WTK2), Clock (O08785), Ep300 (B2RWS6), Mcm3ap (Q9WUU9), Hat1 (Q8BY71), Kat2a (Q9JHD2), Kat2b (Q9JHD1), Kat5 (Q8CHK4), Kat6a (Q8BZ21), Kat6b (Q8BRB7), Kat7 (Q5SVQ0), Kat8 (Q9D1P2), Naa60 (Q9DBU2), Ncoa1 (P70365), Ncoa3 (O09000), Nat8f3 (Q9JIY8), Nat8f7 (E0CYR6), Taf1 (Q80UV9), Gtf2b (P62915), Gtf3c4 (Q8BMQ2)
- Mycobacterium tuberculosis (strain ATCC 25618 / H37Rv): Rv0428c (P96274), Rv3423.1 (P9WKY5)
- Mycobacterium tuberculosis (strain CDC 1551 / Oshkosh): MT3532.1 (P9WKY4)
- Mycosarcoma maydis (Corn smut fungus) (Ustilago maydis): ESA1 (Q4P3S3), HAT1 (Q4PBE6)
- Nannospalax ehrenbergi (Levantine blind mole-rat) (Nannospalax judaei): Clock (Q91YA8)
- Nannospalax galili (Northern Israeli blind subterranean mole rat) (Spalax galili): Clock (Q91YB0)
- Neurospora crassa (strain ATCC 24698 / 74-OR23-1A / CBS 708.71 / DSM 1257 / FGSC 987): esa-1 (Q7S9B6), hat-1 (Q7RYU8)
- Oryza sativa subsp. japonica (Rice): GCN5 (Q338B9), Os02g0137500 (Q6YXY2), Os06g0704800 (Q5Z8V7), Os01g0246100 (Q9XHY7), HATB (Q6ES10), Os07g0626600 (Q8LI34)
- Pneumocystis carinii: Rtt109 (D3G9N3)
- Pongo abelii (Sumatran orangutan) (Pongo pygmaeus abelii): CLOCK (Q5RAK8), KAT5 (Q5RBG4), GTF2B (Q5R886)
- Pyricularia oryzae (strain 70-15 / ATCC MYA-4617 / FGSC 8958) (Rice blast fungus) (Magnaporthe oryzae): HAT1 (G4N7S6)
- Rattus norvegicus (Rat): Crebbp (Q6JHU9), Clock (Q9WVS9), Hat1 (Q5M939), Kat5 (Q99MK2), Kat6a (Q5TKR9), Kat7 (Q810T5), Kat8 (Q5XI06), Naa60 (Q3MHC1), Ncoa3 (Q9EPU2), Nat8f3 (Q9QXS4), Gtf2b (P62916)
- Saccharomyces cerevisiae (strain ATCC 204508 / S288c) (Baker's yeast): ESA1 (Q08649), GCN5 (Q03330), HAT1 (Q12341), HPA2 (Q06592), RTT109 (Q07794), SAS2 (P40963), SAS3 (P34218), TAF1 (P46677)
- Schizosaccharomyces pombe (strain 972 / ATCC 24843) (Fission yeast): mst1 (O94446), gcn5 (Q9UUK2), hat1 (Q9UTM7), mst2 (Q10325), rtt109 (Q9Y7Y5)
- Spalax carmeli (Southern Israeli blind subterranean mole rat): Clock (Q91YB2)
- Sus scrofa (Pig): NCOA1 (Q4PJW2)
- Xenopus laevis (African clawed frog): ncoa3 (O57539), gtf2b (P29054)
- Xenopus tropicalis (Western clawed frog) (Silurana tropicalis): naa60 (A8E5V7)
- Yarrowia lipolytica (strain CLIB 122 / E 150) (Yeast) (Candida lipolytica): ESA1 (Q6C710), GCN5 (Q8WZM0), HAT1 (Q6CC99)
- Zea mays (Maize): HAT1 (Q8LPU4)

This is EC 2.3.1.48, histone acetyltransferase.
Other names: lysine acetyltransferase; protein lysine acetyltransferase
Class: Transferases (EC 2.-.-.-) > Acyltransferases (EC 2.3.-.-) > Transferring groups other than amino-acyl groups (EC 2.3.1.-)
Comments:
- A group of enzymes acetylating histones.
- Several of the enzymes can also acetylate lysines in other proteins.
